RRP7A: innate immunity interactions
Curated in InnateDB. Organism: Homo sapiens.

RNF2 (RING1B) physically associates with RRP7A (physical association). anti bait coimmunoprecipitation, epithelial cell, prostate gland, PMID 24457600